17-benzyl-5-androstane-3,17-diol
Homo sapiens, Comparative Toxicogenomics Database, MeSH C445526

17-benzyl-5-androstane-3,17-diol results in decreased activity of protein:
- STS (PMID 11600235)
